NADP+ + 5,6-Dihydro-thymine = NADPH + Thymine ( Pyrimidine Nucleotides and Nucleosides metabolism )

Organism: Homo sapiens
Source: INOH (Pathway Commons 12) MI0036721

Steps:

Reaction 1: Oxidation/reduction
Reaction: 5,6-Dihydro-thymine + NADP+ <=> NADPH + Thymine
Takes place in: cell
Enzyme or catalyst: DPYD
Follows, from another pathway: Thymidine + Orthophosphate = 2-Deoxy-D-ribose 1-phosphate + Thymine ( Pyrimidine Nucleotides and Nucleosides metabolism ); 5,6-Dihydro-thymine + H2O = 3-Ureido-2-methyl-propanoic acid ( Pyrimidine Nucleotides and Nucleosides metabolism )

Members (1): DPYD